Pathway figure: srGAP2 deactivates RhoA to control the duration of thrombin-mediated endothelial permeability
Paper: srGAP2 deactivates RhoA to control the duration of thrombin-mediated endothelial permeability. Alba Lopez Rioja, et al. Vasc Biol. 2022 Feb 1;4(1):K1-K10. PMC9012936, F5
Possible Homo sapiens genes, matched automatically to the figure's text: MYLK, MYLK2, MYLK3, MLC1, MARK2, F2R, NR1I2, SLC52A2, PWAR1, GNA12, GNA13, RHOA, ROCK1, ROCK2, SRGAP2, SRGAP3

Caption: A model for srGAP2 action in thrombin-mediated vascular permeability. Binding of thrombin to the PAR1 receptor leads to activation of the small GTPase Gα12, which then triggers activation of RhoA via GEF activation. RhoA drives phosphorylation of MLC to increase the force of actinomyosin contraction, which then leads to retraction of the cell. In the model, srGAP2 controls the inactivation of this thrombin-induced RhoA signal, limiting the extent of gap opening and allowing the respreading phase where junctions can be reformed. It is unclear whether PAR1 signaling leads to activation of srGAP2, or whether srGAP2 is a constitutively active factor in this pathway.
